Organism: Haemophilus influenzae (strain PittGG)

Sub-pathway: 2-hydroxy-3-oxobutyl phosphate from D-ribulose 5-phosphate
Step 1 of 1: 3,4-dihydroxy-2-butanone 4-phosphate synthase, gene ribB (CGSHiGG_07315), UniProt A5UHR8, EC 4.1.99.12
  D-ribulose 5-phosphate = (2S)-2-hydroxy-3-oxobutyl phosphate + formate + H(+) [RHEA:18457]
  Cofactors: Mg(2+), Mn(2+)
  Evidence for the pathway: by sequence model

Sub-pathway: 5-amino-6-(D-ribitylamino)uracil from GTP
Step 1 of 4: GTP cyclohydrolase-2, gene ribA (CGSHiGG_03675), UniProt A5UG14, EC 3.5.4.25
  GTP + 4 H2O = 2,5-diamino-6-hydroxy-4-(5-phosphoribosylamino)-pyrimidine + formate + 2 phosphate + 3 H(+) [RHEA:23704]
  Cofactors: Zn(2+)
  Function: Catalyzes the conversion of GTP to 2,5-diamino-6-ribosylamino-4(3H)-pyrimidinone 5'-phosphate (DARP), formate and pyrophosphate.
  Evidence for the pathway: by sequence model

Sub-pathway: riboflavin from 2-hydroxy-3-oxobutyl phosphate and 5-amino-6-(D-ribitylamino)uracil
Step 1 of 2: 6,7-dimethyl-8-ribityllumazine synthase, gene ribH (CGSHiGG_01445), UniProt A5UF15, EC 2.5.1.78
  (2S)-2-hydroxy-3-oxobutyl phosphate + 5-amino-6-(D-ribitylamino)uracil = 6,7-dimethyl-8-(1-D-ribityl)lumazine + phosphate + 2 H2O + H(+) [RHEA:26152]
  Function: Catalyzes the formation of 6,7-dimethyl-8-ribityllumazine by condensation of 5-amino-6-(D-ribitylamino)uracil with 3,4-dihydroxy-2-butanone 4-phosphate. This is the penultimate step in the biosynthesis of riboflavin.
  Evidence for the pathway: by sequence model

Pathway: riboflavin biosynthesis (cofactor biosynthesis) in Haemophilus influenzae (strain PittGG).
